MNXR134080: beta-lactamase

Reaction: amoxicillin + H2O = Substituted beta-amino acid
Not balanced or not checked.
EC numbers: 3.5.2.6 (beta-lactamase)

The same reaction in each source database:
- SABIO-RK 9877: H2O + Amoxycillin = Substituted beta-amino acid
- SABIO-RK 9924: H2O + Amoxicillin = Substituted beta-amino acid
